Regulated entity: MYH7
Type: protein
Organism: Homo sapiens
Identifier: P12883
Protein name: Myosin-7

Curated causal relations that act on it:
EDN1 (Endothelin-1) increases the expression of MYH7 by transcriptional regulation (indirect).
  Evidence (PMID 12847114; Homo sapiens; Regulation of expression): βMHC expression was markedly augmented by PE and ET, suggesting the transformation of myosin. endothelin-1 (ET)

LIF (Leukemia inhibitory factor) increases the expression of MYH7 by transcriptional regulation (indirect).
  Evidence (PMID 10212267; Rattus norvegicus; Regulation of expression): Increase of protein synthesis rate and β-MHC gene expression in cardiac myocytes by ET-1 and LIF.

MEF2D (Myocyte-specific enhancer factor 2D) increases the expression of MYH7 by transcriptional regulation (indirect).
  Evidence (PMID 17111365; Mus musculus, C2C12 cell; Regulation): Transient transfection assays demonstrated that the calcineurin/NFATc1 signaling pathway is essential for MyHCbeta promoter activation during transformation of C2C12 myotubes but is not sufficient for complete fast MyHCIId/x promoter inhibition. Along with NFATc1, myocyte enhancer factor-2D (MEF-2D) and the myogenic transcription factor MyoD transactivated the MyHCbeta promoter in calcium-ionophore-treated myotubes in a calcineurin-dependent manner.

MYOD1 (Myoblast determination protein 1) increases the expression of MYH7 by transcriptional regulation (indirect).
  Evidence (PMID 17111365; Mus musculus, C2C12 cell; Regulation): Transient transfection assays demonstrated that the calcineurin/NFATc1 signaling pathway is essential for MyHCbeta promoter activation during transformation of C2C12 myotubes but is not sufficient for complete fast MyHCIId/x promoter inhibition. Along with NFATc1, myocyte enhancer factor-2D (MEF-2D) and the myogenic transcription factor MyoD transactivated the MyHCbeta promoter in calcium-ionophore-treated myotubes in a calcineurin-dependent manner.

NFATC1 (Nuclear factor of activated T-cells, cytoplasmic 1) increases the expression of MYH7 by transcriptional regulation (indirect).
  Evidence (PMID 17111365; Mus musculus, C2C12 cell; Regulation): Transient transfection assays demonstrated that the calcineurin/NFATc1 signaling pathway is essential for MyHCbeta promoter activation during transformation of C2C12 myotubes but is not sufficient for complete fast MyHCIId/x promoter inhibition. Along with NFATc1, myocyte enhancer factor-2D (MEF-2D) and the myogenic transcription factor MyoD transactivated the MyHCbeta promoter in calcium-ionophore-treated myotubes in a calcineurin-dependent manner.